Curated chemical-gene interactions, Comparative Toxicogenomics Database
Organism: Mammalia

The compound results in decreased expression of mRNA:
- SLC1A2, SLC1A3 (PMID 16632895)

Interactions in context:
- the compound inhibits the reaction [SLC1A2 protein results in increased uptake of Excitatory Amino Acid Agents] (PMID 16632895)
- the compound inhibits the reaction [SLC1A3 protein results in increased uptake of Excitatory Amino Acid Agents] (PMID 16632895)

Compound: Mercuric Chloride (MeSH D008627)
